Aequorins (cpd36156) in ModelSEED biochemistry

formula C20H14N3O3R4, charge 0; SMILES *~N1=C(C*)C2=NC(Cc3ccc(*)cc3)(OO)C(=O)N2C=C1c1ccc(*)cc1

Synonyms: an aequorin

MetaCyc Aequorins

Formed in:
- O2 + Apoaequorins-with-CTZ <=> Aequorins (rxn43011)
Consumed in:
- 3 Ca2+ + Aequorins <=> Aequorin-dioxetanone (rxn40920)